TRIM69
Organism: Homo sapiens
Identifier: Q86WT6
Protein name: E3 ubiquitin-protein ligase TRIM69

Regulation collected from pathway and interaction resources:
- BIRC6+RPS27A complex activates TRIM69 [SIGNOR; PMID 34199813]
- BIRC6+UBA52 complex activates TRIM69 [SIGNOR; PMID 34199813]
- BIRC6+UBB complex activates TRIM69 [SIGNOR; PMID 34199813]
- BIRC6+UBC complex activates TRIM69 [SIGNOR; PMID 34199813]
- RPS27A+UBE2A complex activates TRIM69 [SIGNOR; PMID 34199813]
- RPS27A+UBE2B complex activates TRIM69 [SIGNOR; PMID 34199813]
- RPS27A+UBE2C complex activates TRIM69 [SIGNOR; PMID 34199813]
- RPS27A+UBE2D1 complex activates TRIM69 [SIGNOR; PMID 34199813]
- RPS27A+UBE2D2 complex activates TRIM69 [SIGNOR; PMID 34199813]
- RPS27A+UBE2D3 complex activates TRIM69 [SIGNOR; PMID 34199813]
- RPS27A+UBE2D4 complex activates TRIM69 [SIGNOR; PMID 34199813]
- RPS27A+UBE2E1 complex activates TRIM69 [SIGNOR; PMID 34199813]
- RPS27A+UBE2E2 complex activates TRIM69 [SIGNOR; PMID 34199813]
- RPS27A+UBE2E3 complex activates TRIM69 [SIGNOR; PMID 34199813]
- RPS27A+UBE2G1 complex activates TRIM69 [SIGNOR; PMID 34199813]
- RPS27A+UBE2G2 complex activates TRIM69 [SIGNOR; PMID 34199813]
- RPS27A+UBE2H complex activates TRIM69 [SIGNOR; PMID 34199813]
- RPS27A+UBE2I complex activates TRIM69 [SIGNOR; PMID 34199813]
- RPS27A+UBE2J1 complex activates TRIM69 [SIGNOR; PMID 34199813]
- RPS27A+UBE2J2 complex activates TRIM69 [SIGNOR; PMID 34199813]
- RPS27A+UBE2K complex activates TRIM69 [SIGNOR; PMID 34199813]
- RPS27A+UBE2L3 complex activates TRIM69 [SIGNOR; PMID 34199813]
- RPS27A+UBE2L5 complex activates TRIM69 [SIGNOR; PMID 34199813]
- RPS27A+UBE2L6 complex activates TRIM69 [SIGNOR; PMID 34199813]
- RPS27A+UBE2M complex activates TRIM69 [SIGNOR; PMID 34199813]
- RPS27A+UBE2N complex activates TRIM69 [SIGNOR; PMID 34199813]
- RPS27A+UBE2NL complex activates TRIM69 [SIGNOR; PMID 34199813]
- RPS27A+UBE2Q1 complex activates TRIM69 [SIGNOR; PMID 34199813]
- RPS27A+UBE2Q2 complex activates TRIM69 [SIGNOR; PMID 34199813]
- RPS27A+UBE2R2 complex activates TRIM69 [SIGNOR; PMID 34199813]
- RPS27A+UBE2S complex activates TRIM69 [SIGNOR; PMID 34199813]
- RPS27A+UBE2T complex activates TRIM69 [SIGNOR; PMID 34199813]
- RPS27A+UBE2U complex activates TRIM69 [SIGNOR; PMID 34199813]
- RPS27A+UBE2V1 complex activates TRIM69 [SIGNOR; PMID 34199813]
- RPS27A+UBE2V2 complex activates TRIM69 [SIGNOR; PMID 34199813]
- RPS27A+UBE2W complex activates TRIM69 [SIGNOR; PMID 34199813]
- RPS27A+UBE2Z complex activates TRIM69 [SIGNOR; PMID 34199813]
- UBA52+UBE2A complex activates TRIM69 [SIGNOR; PMID 34199813]
- UBA52+UBE2B complex activates TRIM69 [SIGNOR; PMID 34199813]
- UBA52+UBE2C complex activates TRIM69 [SIGNOR; PMID 34199813]
- UBA52+UBE2D1 complex activates TRIM69 [SIGNOR; PMID 34199813]
- UBA52+UBE2D2 complex activates TRIM69 [SIGNOR; PMID 34199813]
- UBA52+UBE2D3 complex activates TRIM69 [SIGNOR; PMID 34199813]
- UBA52+UBE2D4 complex activates TRIM69 [SIGNOR; PMID 34199813]
- UBA52+UBE2E1 complex activates TRIM69 [SIGNOR; PMID 34199813]
- UBA52+UBE2E2 complex activates TRIM69 [SIGNOR; PMID 34199813]
- UBA52+UBE2E3 complex activates TRIM69 [SIGNOR; PMID 34199813]
- UBA52+UBE2G1 complex activates TRIM69 [SIGNOR; PMID 34199813]
- UBA52+UBE2G2 complex activates TRIM69 [SIGNOR; PMID 34199813]
- UBA52+UBE2H complex activates TRIM69 [SIGNOR; PMID 34199813]
- UBA52+UBE2I complex activates TRIM69 [SIGNOR; PMID 34199813]
- UBA52+UBE2J1 complex activates TRIM69 [SIGNOR; PMID 34199813]
- UBA52+UBE2J2 complex activates TRIM69 [SIGNOR; PMID 34199813]
- UBA52+UBE2K complex activates TRIM69 [SIGNOR; PMID 34199813]
- UBA52+UBE2L3 complex activates TRIM69 [SIGNOR; PMID 34199813]
- UBA52+UBE2L5 complex activates TRIM69 [SIGNOR; PMID 34199813]
- UBA52+UBE2L6 complex activates TRIM69 [SIGNOR; PMID 34199813]
- UBA52+UBE2M complex activates TRIM69 [SIGNOR; PMID 34199813]
- UBA52+UBE2N complex activates TRIM69 [SIGNOR; PMID 34199813]
- UBA52+UBE2NL complex activates TRIM69 [SIGNOR; PMID 34199813]
- UBA52+UBE2Q1 complex activates TRIM69 [SIGNOR; PMID 34199813]
- UBA52+UBE2Q2 complex activates TRIM69 [SIGNOR; PMID 34199813]
- UBA52+UBE2R2 complex activates TRIM69 [SIGNOR; PMID 34199813]
- UBA52+UBE2S complex activates TRIM69 [SIGNOR; PMID 34199813]
- UBA52+UBE2T complex activates TRIM69 [SIGNOR; PMID 34199813]
- UBA52+UBE2U complex activates TRIM69 [SIGNOR; PMID 34199813]
- UBA52+UBE2V1 complex activates TRIM69 [SIGNOR; PMID 34199813]
- UBA52+UBE2V2 complex activates TRIM69 [SIGNOR; PMID 34199813]
- UBA52+UBE2W complex activates TRIM69 [SIGNOR; PMID 34199813]
- UBA52+UBE2Z complex activates TRIM69 [SIGNOR; PMID 34199813]
- UBB+UBE2A complex activates TRIM69 [SIGNOR; PMID 34199813]
- UBB+UBE2B complex activates TRIM69 [SIGNOR; PMID 34199813]
- UBB+UBE2C complex activates TRIM69 [SIGNOR; PMID 34199813]
- UBB+UBE2D1 complex activates TRIM69 [SIGNOR; PMID 34199813]
- UBB+UBE2D2 complex activates TRIM69 [SIGNOR; PMID 34199813]
- UBB+UBE2D3 complex activates TRIM69 [SIGNOR; PMID 34199813]
- UBB+UBE2D4 complex activates TRIM69 [SIGNOR; PMID 34199813]
- UBB+UBE2E1 complex activates TRIM69 [SIGNOR; PMID 34199813]
- UBB+UBE2E2 complex activates TRIM69 [SIGNOR; PMID 34199813]
- UBB+UBE2E3 complex activates TRIM69 [SIGNOR; PMID 34199813]
- UBB+UBE2G1 complex activates TRIM69 [SIGNOR; PMID 34199813]
- UBB+UBE2G2 complex activates TRIM69 [SIGNOR; PMID 34199813]
- UBB+UBE2H complex activates TRIM69 [SIGNOR; PMID 34199813]
- UBB+UBE2I complex activates TRIM69 [SIGNOR; PMID 34199813]
- UBB+UBE2J1 complex activates TRIM69 [SIGNOR; PMID 34199813]
- UBB+UBE2J2 complex activates TRIM69 [SIGNOR; PMID 34199813]
- UBB+UBE2K complex activates TRIM69 [SIGNOR; PMID 34199813]
- UBB+UBE2L3 complex activates TRIM69 [SIGNOR; PMID 34199813]
- UBB+UBE2L5 complex activates TRIM69 [SIGNOR; PMID 34199813]
- UBB+UBE2L6 complex activates TRIM69 [SIGNOR; PMID 34199813]
- UBB+UBE2M complex activates TRIM69 [SIGNOR; PMID 34199813]
- UBB+UBE2N complex activates TRIM69 [SIGNOR; PMID 34199813]
- UBB+UBE2NL complex activates TRIM69 [SIGNOR; PMID 34199813]
- UBB+UBE2Q1 complex activates TRIM69 [SIGNOR; PMID 34199813]
- UBB+UBE2Q2 complex activates TRIM69 [SIGNOR; PMID 34199813]
- UBB+UBE2R2 complex activates TRIM69 [SIGNOR; PMID 34199813]
- UBB+UBE2S complex activates TRIM69 [SIGNOR; PMID 34199813]
- UBB+UBE2T complex activates TRIM69 [SIGNOR; PMID 34199813]
- UBB+UBE2U complex activates TRIM69 [SIGNOR; PMID 34199813]
- UBB+UBE2V1 complex activates TRIM69 [SIGNOR; PMID 34199813]
- UBB+UBE2V2 complex activates TRIM69 [SIGNOR; PMID 34199813]
- UBB+UBE2W complex activates TRIM69 [SIGNOR; PMID 34199813]
- UBB+UBE2Z complex activates TRIM69 [SIGNOR; PMID 34199813]
- UBC+UBE2A complex activates TRIM69 [SIGNOR; PMID 34199813]
- UBC+UBE2B complex activates TRIM69 [SIGNOR; PMID 34199813]
- UBC+UBE2C complex activates TRIM69 [SIGNOR; PMID 34199813]
- UBC+UBE2D1 complex activates TRIM69 [SIGNOR; PMID 34199813]
- UBC+UBE2D2 complex activates TRIM69 [SIGNOR; PMID 34199813]
- UBC+UBE2D3 complex activates TRIM69 [SIGNOR; PMID 34199813]
- UBC+UBE2D4 complex activates TRIM69 [SIGNOR; PMID 34199813]
- UBC+UBE2E1 complex activates TRIM69 [SIGNOR; PMID 34199813]
- UBC+UBE2E2 complex activates TRIM69 [SIGNOR; PMID 34199813]
- UBC+UBE2E3 complex activates TRIM69 [SIGNOR; PMID 34199813]
- UBC+UBE2G1 complex activates TRIM69 [SIGNOR; PMID 34199813]
- UBC+UBE2G2 complex activates TRIM69 [SIGNOR; PMID 34199813]
- UBC+UBE2H complex activates TRIM69 [SIGNOR; PMID 34199813]
- UBC+UBE2I complex activates TRIM69 [SIGNOR; PMID 34199813]
- UBC+UBE2J1 complex activates TRIM69 [SIGNOR; PMID 34199813]
- UBC+UBE2J2 complex activates TRIM69 [SIGNOR; PMID 34199813]
- UBC+UBE2K complex activates TRIM69 [SIGNOR; PMID 34199813]
- UBC+UBE2L3 complex activates TRIM69 [SIGNOR; PMID 34199813]
- UBC+UBE2L5 complex activates TRIM69 [SIGNOR; PMID 34199813]
- UBC+UBE2L6 complex activates TRIM69 [SIGNOR; PMID 34199813]
- UBC+UBE2M complex activates TRIM69 [SIGNOR; PMID 34199813]
- UBC+UBE2N complex activates TRIM69 [SIGNOR; PMID 34199813]
- UBC+UBE2NL complex activates TRIM69 [SIGNOR; PMID 34199813]
- UBC+UBE2Q1 complex activates TRIM69 [SIGNOR; PMID 34199813]
- UBC+UBE2Q2 complex activates TRIM69 [SIGNOR; PMID 34199813]
- UBC+UBE2R2 complex activates TRIM69 [SIGNOR; PMID 34199813]
- UBC+UBE2S complex activates TRIM69 [SIGNOR; PMID 34199813]
- UBC+UBE2T complex activates TRIM69 [SIGNOR; PMID 34199813]
- UBC+UBE2U complex activates TRIM69 [SIGNOR; PMID 34199813]
- UBC+UBE2V1 complex activates TRIM69 [SIGNOR; PMID 34199813]
- UBC+UBE2V2 complex activates TRIM69 [SIGNOR; PMID 34199813]
- UBC+UBE2W complex activates TRIM69 [SIGNOR; PMID 34199813]
- UBC+UBE2Z complex activates TRIM69 [SIGNOR; PMID 34199813]
- AR (Androgen receptor) regulates transcription of TRIM69 [HTRIdb; PMID 20610535]
- FOXP3 (Forkhead box protein P3) regulates transcription of TRIM69 [HTRIdb; PMID 20554955]
- Binding partners, no direction known: ASNS [HuRI, InnateDB, IntAct; PMID 25416956, 31515488]; ATP5MC1 [HuRI, InnateDB, IntAct; PMID 25416956, 31515488]; HAUS1 [HuRI, IntAct; PMID 32296183]; HGS [HINT, HuRI, IntAct; PMID 26871637, 32296183]; MAGEA4 [HPRD, HuRI, IntAct, SPIKE; PMID 16189514, 21516116, 31515488]; PML [HPRD, SPIKE; PMID 12837286, 16189514]; TRIM69 [HINT, HuRI, IntAct; PMID 24722452, 33021497, 32296183]; UBE2D3 [BioGRID, HINT; PMID 23131556, 36741265]

Intercellular roles and location: extracellular, intracellular